NKIRAS1: innate immunity interactions
Curated in InnateDB. Organism: Homo sapiens.

- APP physically associates with NKIRAS1 (physical association). protein array, PMID 21832049